MNXR206067: reaction in the MetaNetX namespace

Reaction: PMF [side 1] + Midazolam-glucuronide [side 1] = PMF [side 2] + Midazolam-glucuronide [side 2]
Mass and charge balanced. Transport between compartments.

The same reaction in each source database:
- VMH MDZGLCt2: h [extracellular] + Midazolam-Glucuronide [extracellular] => h [cytosol] + Midazolam-Glucuronide [cytosol]
- VMH MDZGLCt2pp: h [periplasm] + Midazolam-Glucuronide [periplasm] => h [cytosol] + Midazolam-Glucuronide [cytosol]
